MNXR187978: reaction in the MetaNetX namespace

Reaction: 12-ethyl-8-isobutylbacteriochlorophyll e (MNXM1100516) + diphosphate (MNXM11) = 12-ethyl-8-isobutylbacteriochlorophyllide e (MNXM1100683) + (2E,6E)-farnesyl diphosphate (MNXM1363833) + H(+) (MNXM1)
Mass and charge balanced.
Compounds:
- 12-ethyl-8-isobutylbacteriochlorophyll e (MNXM1100516; seedM:cpd32474), C52H65MgN4O5, charge 0, SMILES CCC1=C2C=C3C(CC(C)C)=C(C=O)C4=CC5=C(C(C)O)C(C)=C6C(C)=C7[C@@H](C)[C@H](CCC(=O)OC/C=C(\C)CC/C=C(\C)CCC=C(C)C)C8=C9CC(=O)C1=C9N2[Mg](N56)(N78)~N43
- diphosphate (MNXM11; chebi:33019), HO7P2, charge -3, SMILES [H]OP(=O)([O-])OP(=O)([O-])[O-]
- 12-ethyl-8-isobutylbacteriochlorophyllide e (MNXM1100683; seedM:cpd33746), C37H40MgN4O5, charge -1, SMILES CCC1=C2C=C3C(CC(C)C)=C(C=O)C4=CC5=C(C(C)O)C(C)=C6C(C)=C7[C@@H](C)[C@H](CCC(=O)[O-])C8=C9CC(=O)C1=C9N2[Mg](N56)(N78)~N43
- (2E,6E)-farnesyl diphosphate (MNXM1363833; chebi:175763), C15H25O7P2, charge -3, SMILES CC(C)=CCC/C(C)=C/CC/C(C)=C/COP(=O)([O-])OP(=O)([O-])[O-]
- H(+) (MNXM1; mnx:PROTON), H, charge 1, SMILES [H+]

The same reaction in each source database:
- ModelSEED rxn48399: Farnesyldiphosphate + 12-ethyl-8-isobutylbacteriochlorophyllide e = PPi + 12-ethyl-8-isobutylbacteriochlorophyll e
